A drug

## Properties
Formula: C10H11O2. Na
Exact mass: 186.0657
Mol weight: 186.18

## Efficacy
Antihyperammonemic, Nitrogen binding agent

## Diseases
Deficiency of carbamylphosphate synthetase
Deficiency of ornithine transcarbamylase
Deficiency of argininosuccinic acid synthetase
Urea cycle disorders

Name of this drug: Sodium phenylbutyrate (JAN/USP)
KEGG drug D05868
Also called: Buphenyl (TN)

## Classification
Anatomical Therapeutic Chemical (ATC) classification > A ALIMENTARY TRACT AND METABOLISM > A16 OTHER ALIMENTARY TRACT AND METABOLISM PRODUCTS > A16A OTHER ALIMENTARY TRACT AND METABOLISM PRODUCTS > A16AX Various alimentary tract and metabolism products > A16AX03 Sodium phenylbutyrate
USP drug classification > Genetic, Enzyme, or Protein Disorder: Replacement, Modifiers, Treatment > Sodium Phenylbutyrate
Therapeutic category of drugs in Japan > 3  Agents affecting metabolism > 39  Other agents affecting metabolism > 399  Miscellaneous > 3999  Others
New drug approvals in Europe [br08329.html] > European public assessment reports (EPAR) authorised medicine
New drug approvals in Japan [br08318.html] > Drugs with new active ingredients
Pharmacogenomic biomarkers [br08341.html] > Germline mutations in genetic disorder treatments
Prodrugs [br08324.html]

## Comment
Active form of prodrug: Phenylacetate
Therapeutic category: 3999
ATC code: A16AX03
Product: D05868<JP/US>

## Cross-references
CAS: 1716-12-7
PubChem: 47207529
ChEBI: 75316
LigandBox: D05868
J-GLOBAL: J783.828J
